Pathway figure: Protein network and Netrin-DCC pathway analysis
Paper: Dynamic proteomic and phosphoproteomic atlas of corticostriatal axons in neurodevelopment. Vasin Dumrongprechachan, et al. eLife. 2022;11:e78847. PMC9629834, SF4_2
Candidate Homo sapiens genes, from OCR of the figure and alias matching: PURA, PPP3CA, PPP3CB, PPP3CC, SLC6A1, GNAO1, NFATC2, SYNGAP1, STXBP1, CDKL5, CDK15, NTN1, DCC, PTK2, DNM1, SRC, FGR, FYN, YES1, SNAP25, UNC5C, NCK1, PAK3, ARHGEF7, PTPN11, CDC42, RHOA, RAC1, RNASE1, ABLIM1, ROCK2, CAMK2D, CAMK2B, GRIA1, PLCG1, CAMK2A, CAMK2G, NSF, TSPAN7, PTEN, AP2B1, PRKCG, AP2M1, PRKCB, AP2A2, AP2S1, AP2A1

Caption: (A) Proposed relationship between epilepsy (EP) risk genes and cluster 5 biological functions. STRING-DB analysis of EP risk genes in cluster 5 and proteins found in the Reactome pathway for AMPA receptor trafficking and plasticity. (B) Temporal changes in protein abundance in the NTN1-DCC signaling subnetwork between early postnatal and adult, annotated by gene name. Node color, Log2 fold change normalized to the neonate condition. Edges, solid and blunt arrows for activation and inhibition, closed and opened circles for phosphorylation and dephosphorylation, respectively.
